CDX1 (caudal type homeobox 1)
Signalling relations curated in SPIKE. Organism: Homo sapiens.

Upstream: RARA regulates (effect not stated) CDX1 by transcription regulation [Balmer 2005, PMID 16081280]
Interacts with: CEBPA (Y2H) [PMID 19059241]